Relations of Homo sapiens HOXA11 in Comparative Toxicogenomics Database, through Pathway Commons
Gene-to-gene relations here were derived automatically, often by joining two papers through a shared chemical. They need not mean that one gene acts on the other.

HOXA11 is affected by 17beta-estradiol [PMID 16632680, 17404688]; 5-aza-2'-deoxycytidine [PMID 27901495]; CGP 52608 [PMID 28238834]; S-(1,2-dichlorovinyl)-L-cysteine [PMID 33725128]; Vitamin E [PMID 19244175]; aflatoxin B1 [PMID 27153756]; all-trans-retinoic acid [PMID 19897914, 33167477]; amosite asbestos [PMID 29626692]; benzo[a]pyrene [PMID 27901495]; benzo[a]pyrene diol epoxide I [PMID 19150397]; bisphenol A [PMID 27271280, 31601247]; bortezomib [PMID 20977926]; crocidolite asbestos [PMID 29626692]; medroxyprogesterone acetate [PMID 16632680]; methotrexate [PMID 24449571]; potassium chromate [PMID 22714537]; progesterone [PMID 17404688]; valproic acid [PMID 29154799].
HOXA11 is in a complex with RORA.